PYCARD: pathway-derived functional interactions
Reactome functional interaction network. Organism: Homo sapiens.

- PYCARD acts on [catalysis] IL1B.
- PYCARD is acted on by [expression control] BCL3, HOXA9.
- PYCARD is functionally linked, without direction, to [same complex, shared input] CASP1, CASP8, MALT1, MEFV.
- PYCARD is functionally linked, without direction, to [same complex] MAVS, NLRP3, TOMM70.